Automatic matches of the figure's words to Homo sapiens gene names (unchecked): CYP3A4, DCK, MIR298

Caption: The role of metabolism and microRNA (miRNA) in daunorubicin and cytarabine treatment. While daunorubicin is an active drug, cytosine requires bio-activation. As a cytosine analog, it must undergo three phosphorylation steps to become fully activated and capable of incorporating into the genome. The deactivation of daunorubicin and cytarabine is partially dependent on the cytochrome P450s and they commonly share CYP3A4 in their pathway of degradation. In other cancer, CYP3A4 has been shown to be targeted by miR-27b, miR-298, miR-577, miR-1, miR-532-3p, and miR-627. In the pathway of cytarabine activation, deoxycytidine kinase (DCK) has been shown to be downregulated by miR-330 in other cancers.
Paper: microRNAs and Acute Myeloid Leukemia Chemoresistance: A Mechanistic Overview. Martino Marco Gabra, et al. Front Oncol. 2017;7:255. PMC5674931, Figure 5
Pathway figure: The role of metabolism and microRNA (miRNA) in daunorubicin and cytarabine treatment
